WNT4
Type: protein
Organism: Homo sapiens
Identifier: P56705
Protein name: Protein Wnt-4

Targets:
1. WNT4 up-regulates MYF5 (indirect). PMID 9753670
2. WNT4 up-regulates MYOD1 (indirect). PMID 9753670
3. WNT4 up-regulates LRP5 by binding. PMID 15578921
4. WNT4 up-regulates LRP6 by binding. PMID 15578921